Pathway figure: The proposed model for the segregated, but functionally related, basal ganglia-thalamo-cortical and cerebello-thalamo-cortical circuits
Paper: Task specific influences of Parkinson’s disease on the striato-thalamo-cortical and cerebello-thalamo-cortical motor circuitries. Mechelle M. Lewis, et al. Neuroscience. ;147(1):224-235. PMC1939944, F8

Caption: The proposed model for the segregated, but functionally related, basal ganglia-thalamo-cortical and cerebello-thalamo-cortical circuits. Normally, EG tasks are primarily processed through cerebellar-cortical circuitry, with the recruitment of the BG-cortical circuitry (Panel A), whereas IG tasks are primarily encoded in the BG-cortical pathway, with the recruitment of cerebellar-cortical circuitry (Panel B). In PD, EG tasks also are processed primarily via the cerebellar-cortical pathway, though with enhanced activity in this circuit, particularly in cerebellulm and PreMC areas (Panel C). IG tasks in PD, however, neither adequately activate the BG-cortical pathway (its primary processing center), nor cause adequate recruitment of the cerebellar-cortical pathway. As a result, both pathways display decreased activity (Panel D). Levodopa restores normal cerebellar-cortical activity during the EG task after adequate BG-cortical activation (Panel E, compare to Panel A). In the IG task, levodopa administration increases functional activity in both BG-cortical and cerebellar-cortical pathways, significantly “over-correcting” both circuits (Panel F). The thickness of the lines in each pathway reflects the level of activity within that circuit. Abbreviations are as follows: PMC: primary motor cortex; PreMC: lateral premotor area; SMA: Supplemental Motor Area; SMC; Sensorimotor Cortex; STN; Vla; Ventralis lateralis anterior thalamus; VLp: Ventralis lateralis posterior thalamus, also know as ventralis intermedius (Vim).
